XB-ART-34948:Defining synphenotype groups in Xenopus tropicalis by use of antisense morpholino oligonucleotides. (Swimming GO set)
GO-CAM causal activity model. Organism: Xenopus tropicalis.
Gene products: actr6, ap1m1, arfgap2, aurka, baz1b, calhm2, dlg1, dmd.2, dnal1, dync2h1, dynll1, hmgn2, hoxc8, msx1, myo18b, nsa2, prdm1, rcbtb2, reep4, sfrp1, trmt61a, uba5, vhl

Activities:
1. activity of trmt61a [morpholino experiment: PMID 17112317]
   is causally upstream of or within swimming [morpholino experiment: PMID 17112317]
2. activity of dmd.2 [morpholino experiment: PMID 17112317]
   is causally upstream of or within swimming [morpholino experiment: PMID 17112317]
3. activity of dlg1 [morpholino experiment: PMID 17112317]
   is causally upstream of or within swimming [morpholino experiment: PMID 17112317]
4. activity of prdm1 [morpholino experiment: PMID 17112317]
   is causally upstream of or within swimming [morpholino experiment: PMID 17112317]
5. activity of actr6 [morpholino experiment: PMID 17112317]
   is causally upstream of or within swimming [morpholino experiment: PMID 17112317]
6. activity of dynll1 [morpholino experiment: PMID 17112317]
   is causally upstream of or within swimming [morpholino experiment: PMID 17112317]
7. activity of dync2h1 [morpholino experiment: PMID 17112317]
   is causally upstream of or within swimming [morpholino experiment: PMID 17112317]
8. activity of msx1 [morpholino experiment: PMID 17112317]
   is causally upstream of or within swimming [morpholino experiment: PMID 17112317]
9. activity of dnal1 [morpholino experiment: PMID 17112317]
   is causally upstream of or within swimming [morpholino experiment: PMID 17112317]
10. activity of calhm2 [morpholino experiment: PMID 17112317]
   is causally upstream of or within swimming [morpholino experiment: PMID 17112317]
11. activity of reep4 [morpholino experiment: PMID 17112317]
   is causally upstream of or within swimming [morpholino experiment: PMID 17112317]
12. activity of sfrp1 [morpholino experiment: PMID 17112317]
   is causally upstream of or within swimming [morpholino experiment: PMID 17112317]
13. activity of uba5 [morpholino experiment: PMID 17112317]
   is causally upstream of or within swimming [morpholino experiment: PMID 17112317]
14. activity of myo18b [morpholino experiment: PMID 17112317]
   is causally upstream of or within swimming [morpholino experiment: PMID 17112317]
15. activity of baz1b [morpholino experiment: PMID 17112317]
   is causally upstream of or within swimming [morpholino experiment: PMID 17112317]
16. activity of arfgap2 [morpholino experiment: PMID 17112317]
   is causally upstream of or within swimming [morpholino experiment: PMID 17112317]
17. activity of hoxc8 [morpholino experiment: PMID 17112317]
   is causally upstream of or within swimming [morpholino experiment: PMID 17112317]
18. activity of vhl [morpholino experiment: PMID 17112317]
   is causally upstream of or within swimming [morpholino experiment: PMID 17112317]
19. activity of hmgn2 [morpholino experiment: PMID 17112317]
   is causally upstream of or within swimming [morpholino experiment: PMID 17112317]
20. activity of rcbtb2 [morpholino experiment: PMID 17112317]
   is causally upstream of or within swimming [morpholino experiment: PMID 17112317]
21. activity of nsa2 [morpholino experiment: PMID 17112317]
   is causally upstream of or within swimming [morpholino experiment: PMID 17112317]
22. activity of ap1m1 [morpholino experiment: PMID 17112317]
   is causally upstream of or within swimming [morpholino experiment: PMID 17112317]
23. activity of aurka [morpholino experiment: PMID 17112317]
   is causally upstream of or within swimming [morpholino experiment: PMID 17112317]